Regulated entity: EIF4G3
Type: protein
Organism: Homo sapiens
Identifier: O43432
Protein name: Eukaryotic translation initiation factor 4 gamma 3

Curated causal relations that act on it:
CAMK1G (Calcium/calmodulin-dependent protein kinase type 1G) up-regulates EIF4G3 by phosphorylation at Ser1156 (NTFMRGGsSKDLLDN).
  Evidence (PMID 22514323; Homo sapiens): Here we report that activity-dependent translational initiation in cultured rat hippocampal neurons is enhanced by camki-mediated phosphorylation of ser1156 in eukaryotic initiation factor eif4gii (4gii).

PNCK (Calcium/calmodulin-dependent protein kinase type 1B) up-regulates EIF4G3 by phosphorylation at Ser1156 (NTFMRGGsSKDLLDN).
  Evidence (PMID 22514323; Homo sapiens): Here we report that activity-dependent translational initiation in cultured rat hippocampal neurons is enhanced by camki-mediated phosphorylation of ser1156 in eukaryotic initiation factor eif4gii (4gii).

EIF3_complex (complex: EIF3F, EIF3D, EIF3H, EIF3G, EIF3J, EIF3B, EIF3E, EIF3I, EIF3A, EIF3M, EIF3C, EIF3K, EIF3L) up-regulates the activity of EIF4G3 by stabilization.
  Evidence (PMID 17581632; Homo sapiens): EIF3 plays many functions in initiation complex formation. It interacts with eIF1, eIF5, eIF4B and eIF4G, and the direct interaction between eIF3 and eIF4G may serve as a bridge between the 40S ribosomal subunit and eIF4F-bound mRNA (Hershey and Merrick, 2000). eIF3 stabilizes the binding of the eIF2-GTP-Met-tRNAiMet ternary complex to the 40S subunit

CAMK1 (Calcium/calmodulin-dependent protein kinase type 1) acts, with unknown effect, on EIF4G3 by phosphorylation at Ser1156 (NTFMRGGsSKDLLDN).
  Evidence (PMID 14507913; Homo sapiens): Endogenous eIF4GII immunoprecipitated from HEK293T cells was phosphorylated by CaMKI, in vitro as was a recombinant fragment of eIF4GII encompassing the central and C-terminal regions. The latter phosphorylation occurred with favorable kinetics (Km = 1 microm; kcat = 1.8 s-1) at a single site, Ser1156, located in a segment of eIF4GII aligning with the phosphoregion of eIF4GI. Phosphopeptide mapping and back phosphorylation experiments revealed [Ca2+]i-dependent, CaMKI site-specific, eIF4GII phosphorylation in vivo.